Folate biosynthesis in Pseudomonas aeruginosa UCBPP-PA14
Subsystem of Pseudomonas aeruginosa PA14 (BioModels MODEL2205090001), a genome-scale metabolic model of Pseudomonas aeruginosa UCBPP-PA14. It holds 9 reactions and 9 genes.
The model assigns no subsystems; reactions are grouped by the KEGG pathway of their KEGG reaction, so a group may be only a fragment of its pathway.

- Chorismate + L-Glutamine -> 4-amino-4-deoxychorismate + L-Glutamate in the cytosol. 4-amino-4-deoxychorismate synthase (EC 2.6.1.85, 4.1.3.27), encoded by PA14_41820 or PA14_51350. Rhea 11672, 11673; KEGG R01716; MetaNetX MNXR95440.
- 4-amino-4-deoxychorismate -> 4-Aminobenzoate + H+ + Pyruvate in the cytosol. 4-aminobenzoate synthase (EC 4.1.3.38), encoded by PA14_25710. Rhea 16201, 16202; KEGG R05553; MetaNetX MNXR95436.
- ATP + Dihydropteroate + L-Glutamate -> ADP + 7,8-Dihydrofolate + H+ + Phosphate in the cytosol. Dihydrofolate synthase (EC 6.3.2.17, 6.3.2.12), encoded by PA14_23880. Rhea 23584, 23585; KEGG R02237; MetaNetX MNXR140043.
- 7,8-Dihydrofolate + H+ + NADPH <-> NADP+ + 5,6,7,8-Tetrahydrofolate in the cytosol. Dihydrofolate reductase (EC 1.5.1.3), encoded by PA14_04580. Rhea 15009, 15010; KEGG R00939; MetaNetX MNXR97401.
- ATP + L-Glutamate + 5,6,7,8-Tetrahydrofolate <-> THF-L-glutamate + H+ + Phosphate + ADP in the cytosol. Tetrahydrofolate:L-glutamate gamma-ligase (ADP-forming) (EC 6.3.2.17, 6.3.2.12), encoded by PA14_23880.
- 2-Amino-4-hydroxy-6-(erythro-1,2,3-trihydroxypropyl)dihydropteridine triphosphate + H2O -> Acetaldehyde + 6-carboxy-5,6,7,8-tetrahydropterin + H+ + Inorganic triphosphate in the cytosol. 6-carboxy-5,6,7,8-tetrahydropterin synthase (EC 4.1.2.50, 4.2.3.12), encoded by PA14_29600. Rhea 27966, 27967; KEGG R09959; MetaNetX MNXR95095.
- 6-carboxy-5,6,7,8-tetrahydropterin + H+ -> 7-deaza-7-carboxyguanine + Ammonium in the cytosol. 7-deaza-7-carboxyguanine synthase (EC 4.3.99.3), encoded by PA14_51680. Rhea 27974, 27975; KEGG R10002; MetaNetX MNXR96522.
- 7-deaza-7-carboxyguanine + ATP + Ammonium -> ADP + H2O + H+ + Phosphate + 7-cyano-7-carbaguanine in the cytosol. 7-cyano-7-carbaguanine synthase (EC 6.3.4.20), encoded by PA14_51670. Rhea 27982, 27983; KEGG R09978; MetaNetX MNXR96492.
- 7-cyano-7-carbaguanine + 3 H+ + 2 NADPH -> 7-aminomethyl-7-deazaguanine + 2 NADP+ in the cytosol. 7-cyano-7-deazaguanine reductase (EC 1.7.1.13), encoded by PA14_27850. Rhea 13409, 13410; KEGG R07605; MetaNetX MNXR96521.